Thioredoxin reductase 2, mitochondrial (TXNRD2, UniProt Q9UQU8)

Organism: Homo sapiens
EC: 1.8.1.9

Reactions catalysed
Selenite => Hydrogen selenide
 Methylselenic acid <=> methylselenol

Function
Maintains thioredoxin in a reduced state. Implicated in the defenses against oxidative stress. May play a role in redox-regulated cell signaling.